Organism: Homo sapiens
EC: 2.1.1.290, 2.3.1.231
General function: Involved in methyltransferase activity
Specific function: Probable S-adenosyl-L-methionine-dependent methyltransferase that acts as a component of the wybutosine biosynthesis pathway. Wybutosine is a hyper modified guanosine with a tricyclic base found at the 3'-position adjacent to the anticodon of eukaryotic phenylalanine tRNA. May methylate the carboxyl group of leucine residues to form alpha- leucine ester residues
Domains: LCM (PF04072)

Associated metabolites:
S-Adenosylmethionine; L-Leucine

Gene Ontology:
Function: catalytic activity; methyltransferase activity; transferase activity, transferring one-carbon groups; transferase activity

References:
PMID 15489334, PMID 9628581, PMID 10600115, PMID 12853982

Protein: Leucine carboxyl methyltransferase 2 (gene LCMT2, UniProt O60294, HMDBP09015, locus 15q15.3); also called p21WAF1/CIP1 promoter-interacting protein, tRNA wybutosine-synthesizing protein 4 homolog, tRNA yW-synthesizing protein 4 homolog